Complex: ZNT3-ZNT10 proton-coupled zinc antiporter complex
Organism: Homo sapiens
Complex Portal accession: CPX-8464
Also called: SLC30A3-SLC30A10 zinc transporter complex
Assembly: Heterodimer

Proton-coupled zinc ion antiporter which is expressed in the endosome and lysosome where it imports Zn2+ into the lumen of these organelles.

Properties: Forms a dimeric structure with four Zn2+ binding sites within each subunit. The transmembrane domain of each subunit undergoes a large structural rearrangement during the transport cycle. When in the inward-facing state, the higher cytosolic pH environment allows for high-affinity Zn2+ binding at the primary Zn2+ binding site. On moving to the outward-facing state, the primary Zn2+ binding site becomes exposed to the low pH environment of the insulin secretory granule and the subsequent protonation of site, most probably on two histidine residues, effectively reduce the Zn2+ affinity and promotes its release.

Gene Ontology: transmembrane transporter complex (GO:1902495); lysosomal membrane (GO:0005765); antiporter activity (GO:0015297); zinc ion transmembrane transporter activity (GO:0005385); zinc ion binding (GO:0008270)

Components:
SLC30A10 (Calcium/manganese antiporter SLC30A10, UniProt Q6XR72), 1 copy
SLC30A3 (Probable proton-coupled zinc antiporter SLC30A3, UniProt Q99726), 1 copy

Ligands: Zinc2+ (CHEBI:29105)
Rhea reactions: RHEA:72627
Evidence: physical interaction evidence used in manual assertion (ECO:0000353); intact:EBI-13918018
References: PMID 33485965, PMID 26728129, PMID 25808614